TRPC3
Organism: Homo sapiens
Identifier: Q13507
Protein name: Short transient receptor potential channel 3

Regulation collected from pathway and interaction resources:
- TRPC1 (Short transient receptor potential channel 1) activates TRPC3 [BioGRID, HPRD, TRIP; PMID 10199829, 9215637, 12032305, 10882720, 12857742, 15834157, 15972814, 17486119, 18215135, 19260825, 19502552, 21996795, 24613381]
- ITPR1 (Inositol 1,4,5-trisphosphate-gated calcium channel ITPR1) activates TRPC3 [HPRD, TRIP; PMID 11524429, 12606542, 15104175, 15623527, 9853757, 10518223, 18205297, 20022948, 20378853, 23045459]
- ITPR3 (Inositol 1,4,5-trisphosphate-gated calcium channel ITPR3) activates TRPC3 [HINT, HPRD, TRIP; PMID 10611319, 11290752, 11524429, 15623527, 11248050, 16887806]
- CALM1 (Calmodulin-1) inhibits TRPC3 [CellTalkDB, Fantom5, HPRD, TRIP, iTALK; PMID 11248050, 15104175, 11290752, 12601176, 18215135]
- CALM2 (Calmodulin-2) inhibits TRPC3 [TRIP; PMID 11248050, 11290752, 12601176, 18215135]
- CALM3 (Calmodulin-3) inhibits TRPC3 [TRIP; PMID 11248050, 11290752, 12601176, 18215135]
- EPOR (Erythropoietin receptor) activates TRPC3 [TRIP; PMID 18276585, 19074769, 21757714]
- ORAI1 (Calcium release-activated calcium channel protein 1) activates TRPC3 [DIP, HPRD, TRIP; PMID 17360584, 18287061, 20022948]
- PRKCA (Protein kinase C alpha type) inhibits TRPC3 [HPRD, HPRD-phos, KEGG, KEGG-MEDICUS, PhosphoPoint, PhosphoSite, SIGNOR, iPTMnet, phosphoELM; PMID 9853757, 15533987, 16331690]
- PRKG1 (cGMP-dependent protein kinase 1) inhibits TRPC3 [HPRD, PhosphoPoint, PhosphoSite, SIGNOR, TRIP, iPTMnet; PMID 14983059, 16331690]
- ASPH (Aspartyl/asparaginyl beta-hydroxylase) activates TRPC3 [TRIP; PMID 15302852]
- CASR (Extracellular calcium-sensing receptor) activates TRPC3 [TRIP; PMID 22778254]
- HOMER1 (Homer protein homolog 1) activates TRPC3 [TRIP; PMID 16887806]
- PKD2 (Polycystin-2) activates TRPC3 [TRIP; PMID 19812035]
- PRKCG (Protein kinase C gamma type) inhibits TRPC3 [KEGG-MEDICUS, PhosphoSite; PMID 21653882]
- RNF24 (RING finger protein 24) inhibits TRPC3 [TRIP; PMID 17850865]
- SRC (Proto-oncogene tyrosine-protein kinase Src) activates TRPC3 [TRIP; PMID 16407161]
- TRPM4 (Transient receptor potential cation channel subfamily M member 4) inhibits TRPC3 [TRIP; PMID 18262493]
- WNK4 (Serine/threonine-protein kinase WNK4) inhibits TRPC3 [TRIP; PMID 21670282]
- Signalling regulators without a cited paper, each inhibits TRPC3: PRKACA [KEGG]; PRKCB [KEGG-MEDICUS]
- hsa-miR-454-3p;hsa-miR-454 targets the mRNA of TRPC3 [miRTarBase; PMID 33732296]
- Phosphorylation at Thr11 by PRKG1 [KEA, PhosphoSite, SIGNOR; PMID 14983059, 16331690]
- Phosphorylation at Thr84 by PRKG1 [HPRD, PhosphoSite]
- Phosphorylation at Ser263 by PRKG1 [KEA; PMID 14983059]
- Phosphorylation at Ser336 by PRKG1 [HPRD, PhosphoSite]
- Phosphorylation at Ser712 by PRKCA [HPRD, KEA, phosphoELM; PMID 9853757, 15533987, 16331690]
- Phosphorylation at Ser785 by PRKCA [HPRD, PhosphoSite, phosphoELM]
- Binding partners, no direction known: FKBP1A [HPRD, TRIP; PMID 15199065]; MX1 [HPRD, SPIKE, TRIP; PMID 15757897, 17145710]; PLCG1 [HPRD, SPIKE; PMID 15744307, 15766521]; SLC8A1 [HPRD, TRIP; PMID 14736881, 17012351, 17129578, 20351294]; STX3 [HPRD, TRIP; PMID 15623527, 15327778]; TRPC3 [HINT, Lit-BM-17; PMID 12032305, 29700422, 29726814, 30139744, 35051376]; TRPC6 [HPRD, Lit-BM-17, TRIP; PMID 12032305, 12377790, 15623527, 16270640, 19074769, 19260825, 19689790, 20351294]; TRPC7 [HINT, TRIP; PMID 12032305, 33961781, 12377790, 18502908]; VAMP2 [HPRD, TRIP; PMID 15327778]

Intercellular roles and location: intracellular, ion channel, plasma membrane, receptor, transmembrane, transporter